PEX19: innate immunity interactions
Curated in InnateDB. Organism: Homo sapiens.

PEX19 interacts with ELAVL1 (physical association; PEX19 rna). anti bait coimmunoprecipitation, epithelial cell, cervical cancer cell line, PMID 19322201